Source: MetaCrop pathway diagram (crop plants)
Compartment: plastid

Processes:
1. L-glutamine + chorismate => pyruvate + L-glutamate + anthranilate
   catalysed by: anthranilate synthase (EC 4.1.3.27)
2. anthranilate + PRPP => PP + N-(5-phospho-D-ribosyl)anthranilate
   catalysed by: anthranilate phosphoribosyltransferase (EC 2.4.2.18)
3. N-(5-phospho-D-ribosyl)anthranilate <=> 1-(2-carboxyphenylamino)-1-deoxy-D-ribulose 5-phosphate
   catalysed by: phosphoribosylanthranilate isomerase (EC 5.3.1.24)
4. 1-(2-carboxyphenylamino)-1-deoxy-D-ribulose 5-phosphate => CO2 + 1-(3-indolyl)-glycerol 3-phosphate
   catalysed by: indole-3-glycerol-phosphate synthase (EC 4.1.1.48)
5. L-serine + 1-(3-indolyl)-glycerol 3-phosphate => D-glyceraldehyde 3-phosphate + L-tryptophan
   catalysed by: tryptophan synthase (EC 4.2.1.20)
6. chorismate => prephenate
   catalysed by: chorismate mutase (EC 5.4.99.5)
7. L-glutamate + prephenate <=> 2-oxoglutarate + L-arogenate
   catalysed by: aromatic-amino-acid transaminase (EC 2.6.1.57)
8. NAD+ + L-arogenate => NADH + CO2 + L-tyrosine
   catalysed by: arogenate dehydrogenase (EC 1.3.1.43)
9. L-arogenate => CO2 + L-phenylalanine
   catalysed by: arogenate dehydratase (EC 4.2.1.91)

This is the pathway Phenylalanine, Tyrosine, Tryptophan biosynthesis
